MRPS17: pathway-derived functional interactions
Reactome functional interaction network. Organism: Homo sapiens.

MRPS17 acts on [catalysis, same complex, shared input] GADD45GIP1, MRPL1, MRPL10, MRPL11, MRPL12, MRPL13, MRPL14, MRPL15, MRPL16, MRPL17, MRPL18, MRPL19, MRPL2, MRPL20, MRPL21, MRPL22, MRPL23, MRPL24, MRPL27, MRPL28, MRPL3, MRPL30, MRPL32, MRPL33, MRPL34, MRPL35, MRPL36, MRPL37, MRPL38, MRPL39, MRPL4, MRPL40, MRPL41, MRPL42, MRPL43, MRPL44, MRPL45, MRPL46, MRPL47, MRPL48, MRPL49, MRPL50, MRPL51, MRPL52, MRPL53, MRPL54, MRPL55, MRPL57, MRPL58, MRPL9, OXA1L.
MRPS17 is functionally linked, without direction, to [same complex, shared input] GFM1, GFM2, MRRF, MTIF2, MTIF3, MTRF1L, TUFM.
MRPS17 is functionally linked, without direction, to [same complex] AURKAIP1, CHCHD1, DAP3, ERAL1, KGD4, MRPS10, MRPS11, MRPS12, MRPS14, MRPS15, MRPS16, MRPS18A, MRPS18B, MRPS18C, MRPS2, MRPS21, MRPS22, MRPS23, MRPS24, MRPS25, MRPS26, MRPS27, MRPS28, MRPS30, MRPS31, MRPS33, MRPS34, MRPS35, MRPS5, MRPS6, MRPS7, MRPS9, PTCD3.